a Fe(III)-siderophore (cpd42134) in ModelSEED biochemistry

Formed in:
- NAD + H+ + 2 a Fe(II)-siderophore <=> NADH + 2 a Fe(III)-siderophore (rxn48950)
- H2O [inside] + ATP [inside] + a Fe(III)-siderophore [outside] => ADP [inside] + Phosphate [inside] + H+ [inside] + a Fe(III)-siderophore [inside] (rxn48996)
- NADP + H+ + 2 a Fe(II)-siderophore <=> NADPH + 2 a Fe(III)-siderophore (rxn49847)